# Dendrobine
KEGG compound C09943

Properties
- Formula: C16H25NO2
- Exact mass: 263.1885
- Mol weight: 263.37

Pathways
- Biosynthesis of alkaloids derived from terpenoid and polyketide (map01066)

Cross-references
- CAS: 2115-91-5
- PubChem: 12129
- ChEBI: 4400
- KNApSAcK: C00001970
- NIKKAJI: J15.098C
